PNKP (Homo sapiens): relations recorded in Comparative Toxicogenomics Database
This database curates links between chemicals and genes. Its gene-to-gene pairs are inferred by rule, often only because both genes are linked to the same chemical, so the cited papers may not show a direct effect.

PNKP has its expression controlled by TP53 [PMID 36634904].
PNKP is affected by 2,4,6-tribromophenol [PMID 31675489]; 2-palmitoylglycerol [PMID 37199045]; 3,3',5,5'-tetrabromobisphenol A [PMID 31675489]; Aflatoxin B2 alpha [PMID 30157460]; Arsenic [PMID 25304211]; CGP 52608 [PMID 28238834]; FR900359 [PMID 37730182]; Glucose [PMID 32942007]; N(alpha)-methyl-L-tryptophan [PMID 31054353]; Selenium [PMID 19244175]; Vitamin E [PMID 19244175]; aristolochic acid A [PMID 33212167]; azoxystrobin [PMID 33512557]; benzo[a]pyrene [PMID 27901495, 30157460]; bisphenol A [PMID 31675489]; caffeine [PMID 35688186]; cerium trichloride [PMID 28954213]; cisplatin [PMID 27392435]; cobalt dichloride [PMID 19376846]; cyclosporin A [PMID 20106945, 25562108, 27989131]; decabromodiphenyl ether [PMID 31675489]; hexadecanoic acid [PMID 28073184]; hydrogen peroxide [PMID 22539617]; ivermectin [PMID 32959892]; myristicin [PMID 24792648].
PNKP is affected by ozone [PMID 35430440]; picoxystrobin [PMID 33512557]; potassium bromate [PMID 22539617]; quercetin [PMID 17103110, 21632981]; rotenone [PMID 33512557]; temozolomide [PMID 31758290]; valproic acid [PMID 29154799]; zidovudine [PMID 23675285].
PNKP is in a complex with RORA.